Phytoalexin Biosynthesis (MetaCyc pathway class)

ModelSEED biochemistry holds 245 reactions in this class.

Broader classes: Secondary Metabolite Biosynthesis

Narrower classes: Coumarin Phytoalexin Biosynthesis; Flavonoid Phytoalexin Biosynthesis; Indole Phytoalexin Biosynthesis; Isoflavonoid Phytoalexin Biosynthesis; Stilbene Phytoalexin Biosynthesis; Terpenoid Phytoalexin Biosynthesis

Pathways whose reactions all fall in this class (39):
- (+)-pisatin biosynthesis (8 reactions)
- (-)-glycinol biosynthesis (8 reactions)
- (-)-maackiain biosynthesis (12 reactions)
- (-)-medicarpin biosynthesis (5 reactions)
- 4-hydroxycoumarin and dicoumarol biosynthesis (3 reactions)
- 6-methoxymellein biosynthesis (3 reactions)
- aucuparin biosynthesis (4 reactions)
- biochanin A conjugates interconversion (7 reactions)
- camalexin biosynthesis (16 reactions)
- capsidiol biosynthesis (9 reactions)
- daidzein conjugates interconversion (7 reactions)
- diterpene phytoalexins precursors biosynthesis (12 reactions)
- ent-kaurene biosynthesis I (2 reactions)
- formononetin biosynthesis (4 reactions)
- formononetin conjugates interconversion (7 reactions)
- genistein conjugates interconversion (7 reactions)
- glyceollin biosynthesis (8 reactions)
- isoflavonoid biosynthesis I (6 reactions)
- isoflavonoid biosynthesis II (15 reactions)
- kauralexin biosynthesis (11 reactions)
- kievitone biosynthesis (4 reactions)
- maackiain conjugates interconversion (7 reactions)
- medicarpin conjugates interconversion (7 reactions)
- momilactone A biosynthesis (12 reactions)
- oryzalexin A, B, and C biosynthesis (4 reactions)
- oryzalexin D and E biosynthesis (5 reactions)
- oryzalide A biosynthesis (3 reactions)
- phaseollin biosynthesis (2 reactions)
- phytocassanes biosynthesis, shared reactions (12 reactions)
- pinosylvin metabolism (3 reactions)
- resveratrol biosynthesis (4 reactions)
- sakuranetin biosynthesis (1 reactions)
- sesquiterpenoid phytoalexins biosynthesis (13 reactions)
- superpathway of formononetin derivative biosynthesis (24 reactions)
- superpathway of isoflavonoids (via naringenin) (26 reactions)
- superpathway of pterocarpan biosynthesis (via daidzein) (19 reactions)
- superpathway of pterocarpan biosynthesis (via formononetin) (27 reactions)
- wighteone and luteone biosynthesis (7 reactions)
- zealexin biosynthesis (12 reactions)